One subsystem of Published model iRS605_fixed, a genome-scale metabolic model of an organism that the file does not name: 5 reactions.
The model file names no subsystems; reactions are grouped by the subsystem or pathway that their identifiers have in BiGG, VMH, KEGG or MetaCyc, so a group may be only a fragment of its pathway.

1. sulfate adenylyltransferase, EC 2.7.7.4
   ATP + GTP + H2O + Sulfate -> Adenosine 5'-phosphosulfate + GDP + Phosphate + Diphosphate  (cytosol)

2. adenylyl-sulfate kinase, EC 2.7.1.25
   Adenosine 5'-phosphosulfate + ATP -> ADP + H+ + 3'-Phosphoadenylyl sulfate  (cytosol)

3. phosphoadenylyl-sulfate reductase (thioredoxin), EC 1.8.4.8
   3'-Phosphoadenylyl sulfate + Reduced thioredoxin -> 2 H+ + Adenosine 3',5'-bisphosphate + Sulfite + Oxidized thioredoxin  (cytosol)

4. 3',5'-bisphosphate nucleotidase, EC 3.1.3.7, 3.1.3.97
   H2O + Adenosine 3',5'-bisphosphate -> AMP + Phosphate  (cytosol)

5. sulfite reductase (NADPH2), EC 1.8.1.2
   3 H2O + Hydrogen sulfide + 3 NADP+ <-> 4 H+ + 3 NADPH + Sulfite  (cytosol)

Subsystem: Cysteine Metabolism